Isopentadecanoyllipoteichoic acid (n=24), linked, D-alanine substituted (cpd15779) in ModelSEED biochemistry

formula C189H348N24O159P24, charge -24, mass 6240.0

Formed in:
- 24 ATP + 24 D-Alanine + Isopentadecanoyllipoteichoic acid (n=24), linked, unsubstituted <=> 24 PPi + 24 AMP + 24 H+ + Isopentadecanoyllipoteichoic acid (n=24), linked, D-alanine substituted (rxn10322)
Consumed in:
- 0.004866 Palmitoyllipoteichoic acid (n=24), linked, unsubstituted + 0.001122 Myristoyllipoteichoic acid (n=24), linked, unsubstituted + 0.001761 Stearoyllipoteichoic acid (n=24), linked, unsubstituted + 0.003687 Isoheptadecanoyllipoteichoic acid (n=24), linked, unsubstituted + 0.008667 Anteisoheptadecanoyllipoteichoic acid (n=24), linked, unsubstituted + 0.0005365 Isotetradecanoyllipoteichoic acid (n=24), linked, unsubstituted + 0.009356 Isopentadecanoyllipoteichoic acid (n=24), linked, unsubstituted + 0.01585 Anteisopentadecanoyllipoteichoic acid (n=24), linked, unsubstituted + 0.002264 Isohexadecanoyllipoteichoic acid (n=24), linked, unsubstituted + 0.002269 Palmitoyllipoteichoic acid (n=24), linked, glucose substituted + 0.0005201 Myristoyllipoteichoic acid (n=24), linked, glucose substituted + 0.0008257 Stearoyllipoteichoic acid (n=24), linked, glucose substituted + 0.001724 Isoheptadecanoyllipoteichoic acid (n=24), linked, glucose substituted + 0.004053 Anteisoheptadecanoyllipoteichoic acid (n=24), linked, glucose substituted + 0.0002488 Isotetradecanoyllipoteichoic acid (n=24), linked, glucose substituted + 0.00435 Isopentadecanoyllipoteichoic acid (n=24), linked, glucose substituted + 0.00737 Anteisopentadecanoyllipoteichoic acid (n=24), linked, glucose substituted + 0.001056 Isohexadecanoyllipoteichoic acid (n=24), linked, glucose substituted + 0.002032 Palmitoyllipoteichoic acid (n=24), linked, N-acetyl-D-glucosamine + 0.0004655 Myristoyllipoteichoic acid (n=24), linked, N-acetyl-D-glucosamine + 0.0007401 Stearoyllipoteichoic acid (n=24), linked, N-acetyl-D-glucosamine + 0.001545 Isoheptadecanoyllipoteichoic acid (n=24), linked, N-acetyl-D-glucosamine + 0.003631 Anteisoheptadecanoyllipoteichoic acid (n=24), linked, N-acetyl-D-glucosamine + 0.0002227 Isotetradecanoyllipoteichoic acid (n=24), linked, N-acetyl-D-glucosamine + 0.003895 Isopentadecanoyllipoteichoic acid (n=24), linked, N-acetyl-D-glucosamine + 0.006599 Anteisopentadecanoyllipoteichoic acid (n=24), linked, N-acetyl-D-glucosamine + 0.0009457 Isohexadecanoyllipoteichoic acid (n=24), linked, N-acetyl-D-glucosamine + 0.006441 Palmitoyllipoteichoic acid (n=24), linked, D-alanine substituted + 0.00148 Myristoyllipoteichoic acid (n=24), linked, D-alanine substituted + 0.002339 Stearoyllipoteichoic acid (n=24), linked, D-alanine substituted + 0.004889 Isoheptadecanoyllipoteichoic acid (n=24), linked, D-alanine substituted + 0.01149 Anteisoheptadecanoyllipoteichoic acid (n=24), linked, D-alanine substituted + 0.0007078 Isotetradecanoyllipoteichoic acid (n=24), linked, D-alanine substituted + 0.01236 Isopentadecanoyllipoteichoic acid (n=24), linked, D-alanine substituted + 0.02094 Anteisopentadecanoyllipoteichoic acid (n=24), linked, D-alanine substituted + 0.002997 Isohexadecanoyllipoteichoic acid (n=24), linked, D-alanine substituted <=> Lipoteichoic acid content (rxn10200)
- 3.97e-05 Isoheptadecanoyllipoteichoic acid (n=24), linked, D-alanine substituted + 4.02e-05 Isotetradecanoyllipoteichoic acid (n=24), linked, D-alanine substituted + 4.01e-05 Isopentadecanoyllipoteichoic acid (n=24), linked, D-alanine substituted + 3.99e-05 Isohexadecanoyllipoteichoic acid (n=24), linked, D-alanine substituted <=> Isobranched, D-alanine lipoteichoic acid (rxn12481)